SBML model, repository sybila/biodivine-boolean-models: Glucose Repression Signaling 2009 (part 1 of 2)

Publication: PMID 19144179

Background In the yeast Saccharomyces cerevisiae, the presence of high levels of glucose leads to an array of down-regulatory effects known as glucose repression. This process is complex due to the presence of feedback loops and crosstalk between different pathways, complicating the use of intuitive approaches to analyze the system. Results We established a logical model of yeast glucose repression, formalized as a hypergraph. The model was constructed based on verified regulatory interactions and it includes 50 gene transcripts, 22 proteins, 5 metabolites and 118 hyperedges. We computed the logical steady states of all nodes in the network in order to simulate wildtype and deletion mutant responses to different sugar availabilities. Evaluation of the model predictive power was achieved by comparing changes in the logical state of gene nodes with transcriptome data. Overall, we observed 71% true predictions, and analyzed sources of errors and discrepancies for the remaining. Conclusion Though the binary nature of logical (Boolean) models entails inherent limitations, our model constitutes a primary tool for storing regulatory knowledge, searching for incoherencies in hypotheses and evaluating the effect of deleting regulatory elements involved in glucose repression.

Compartments: extracellular; cytosol

Species
- GAL11 [extracellular]: symbol S_8; fixed. Transcription factor, part of the mediator complex Mediator of RNA polymerase II transcription subunit 15
- YCK1_2 [extracellular]: symbol S_9; fixed. Represents two genes: Casein kinase I homolog 1
- glucose_ext [extracellular]: symbol S_11; fixed. Extracellular D-glucose PubChem ID: 5793 Molecular Formula: C
- REG1 [extracellular]: symbol S_15; fixed. cAMP-dependent protein kinase regulatory subunit Reg1 is the regulatory subunit that targets Glc7 to dephosphorylation of Snf1 UniProt ID: P07278
- RGT1 [extracellular]: symbol S_18; fixed. Represents the gene of: Glucose transport transcription regulator RGT1 Transcription factor UniProt ID: P32862
- MIG1 [extracellular]: symbol S_20; fixed. Transcription factor UniProt ID: P27705
- GAL80 [extracellular]: symbol S_21; fixed
- STD1 [extracellular]: symbol S_27; fixed
- GLC7 [extracellular]: symbol S_29; fixed. Serine/threonine-protein phosphatase PP1-2 Glc7 is protein phosphatase 1
- SNF1 [extracellular]: symbol S_32; fixed. Represents the gene: Carbon catabolite-derepressing protein kinase UniProt ID: P06782
- galactose_ext [extracellular]: symbol S_34; fixed. external galactose
- RGT2 [extracellular]: symbol S_42; fixed. Represents the gene: High-affinity glucose transporter RGT2 Plasma membrane glucose sensor, hexotransporter homologue
- GRR1 [extracellular]: symbol S_51; fixed. Represents the gene: SCF E3 ubiquitin ligase complex F-box protein GRR1 F-box protein, component of the SCF ubiquitin ligase
- SNF4 [extracellular]: symbol S_52; fixed. Represents the gene: 5'-AMP-activated protein kinase subunit gamma UniProt ID: P12904
- GAL2 [extracellular]: symbol S_53; fixed. Galactose permease UniProtKB ID: P13181
- maltose_ext [extracellular]: symbol S_57; fixed. Extracellular maltose
- MALT [extracellular]: symbol S_58; fixed. Maltose permease genes (MAL21, MAL41, MAL61, MAL31, MAL11)
- SNF3 [extracellular]: symbol S_66; fixed. Represents the gene: High-affinity glucose transporter SNF3 Plasma membrane\
- Gal80p [cytosol]: symbol S_1; initial 0; levels 0-1. Protein of Inhibitor of GAL4 transcription factor
- GAL1 [cytosol]: symbol S_2; initial 0; levels 0-1. Galactokinase, posttranslational regulator of Gal80
- JEN1 [cytosol]: symbol S_3; initial 0; levels 0-1. Lactate permease Carboxylic acid transporter protein homolog UniProt AccessionID: P3603
- FBP1 [cytosol]: symbol S_4; initial 0; levels 0-1. Fructose-1,6-bisphosphatase
- HXT8 [cytosol]: symbol S_5; initial 0; levels 0-1. Hexose transporter HXT8 UniProt ID: P40886 Gene Name: HXT8
- Cat8p [cytosol]: symbol S_6; initial 0; levels 0-1. Regulatory protein CAT8 Transcriptional
- Mig2p [cytosol]: symbol S_7; initial 0; levels 0-1. Represents the transcription factor: Regulatory protein MIG2 UniProt ID: P53035
- Gal3p [cytosol]: symbol S_10; initial 0; levels 0-1. Protein of Regulator that mediates galactose induced inhibition of Gal80
- SIP4 [cytosol]: symbol S_12; initial 0; levels 0-1. Transcriptional activator of the gene SIP4 UniProt ID:P46954
- SUC2 [cytosol]: symbol S_13; initial 0; levels 0-1. Invertase 2 Gene Name: SUC2 UniProt ID: P00724 The invertase catalyzes the hydro
- MALR [cytosol]: symbol S_14; initial 0; levels 0-1. Transcriptional activator of MAL genes (MAL23, MAL43, MAL63, MAL33, MAL13) MAL23
- ACS1 [cytosol]: symbol S_16; initial 0; levels 0-1. Acetyl-coA synthetase isoenzyme
- Sip4p [cytosol]: symbol S_17; initial 0; levels 0-1. Regulatory protein of gene Transcript SIP4 UniProt ID: N1P0T7
- SFC1 [cytosol]: symbol S_19; initial 0; levels 0-1. Gene transcript of Succinatefumarate mitochondrial transporter
- Gal4p [cytosol]: symbol S_22; initial 0; levels 0-1. Regulatory protein of transcription factor, activator of GAL genes
- Snf3p [cytosol]: symbol S_23; initial 0; levels 0-1. Represents the protein: High-affinity glucose transporter SNF3 Plasma membrane glucose sensor, hexotransporter homologue
- SCF_grr1 [cytosol]: symbol S_24; initial 0; levels 0-1. Represents the protein: SCF E3 ubiquitin ligase complex F-box protein GRR1 F-box protein, component of the SCF ubiquitin ligase
- GAL4 [cytosol]: symbol S_25; initial 0; levels 0-1. Transcription factor, activator of GAL genes
- Rgt1p [cytosol]: symbol S_26; initial 0; levels 0-1. Represents: Glucose transport transcription regulator RGT1 Transcription factor UniProt ID: P32862
- galactose_int [cytosol]: symbol S_28; initial 0; levels 0-1. internal galactose
- GAL7 [cytosol]: symbol S_30; initial 0; levels 0-1. Galactose-1-phosphate uridyltransferase
- IDP2 [cytosol]: symbol S_31; initial 0; levels 0-1. Cytoplasmic, NADP dependent isocitrate dehydrogenase
- MLS1 [cytosol]: symbol S_33; initial 0; levels 0-1. Gene for regulatory protein transcript Malate synthase UniProt ID: P30952 NCBI gene ID:
- GAL3 [cytosol]: symbol S_35; initial 0; levels 0-1. Regulator that mediates galactose induced inhibition of Gal80
- Gal11p [cytosol]: symbol S_36; initial 0; levels 0-1. RNA polymerase II transcription cofactor activity protein
- HXT3 [cytosol]: symbol S_37; initial 0; levels 0-1. Low-affinity glucose transporter HXT3 UniProt ID: P32466 Gene Name: HXT3
- Mig3p [cytosol]: symbol S_38; initial 0; levels 0-1. Represents the transcription factor: Transcription corepressor MIG3
- GAL5 [cytosol]: symbol S_39; initial 0; levels 0-1. Phosphoglucomutase 2 UniProt AccessionID: P37012
- Yck1p [cytosol]: symbol S_40; initial 0; levels 0-1. Casein kinase I homolog 1 UniProt ID: P23291 Gene Name: YCK1
- ICL1 [cytosol]: symbol S_41; initial 0; levels 0-1. Isocitrate lyase UniProt AccessionID: P28240
- Rgt2p [cytosol]: symbol S_43; initial 0; levels 0-1. Represents: High-affinity glucose transporter RGT2 Plasma membrane glucose sensor, hexotransporter homologue
- MalRp [cytosol]: symbol S_44; initial 0; levels 0-1. Regulatory proteins of transcriptional activator of MAL genes (MAL23, MAL43, MAL63, MAL33, MAL13)
- Mig1p [cytosol]: symbol S_45; initial 0; levels 0-1. Represents the transcription factor: Regulatory protein MIG1 UniProt ID: P27705